DnaJ (Hsp40) homolog, subfamily A, member 3 (gene DNAJA3, UniProt A1A4J9, BMDBP02524)

Organism: Bos taurus
Type: enzyme
General function: Posttranslational modification, protein turnover, chaperones

Associated metabolites:
Zinc